OptFlux repository model iHZ565: Vitamin B6 Metabolism
Organism: Sinorhizobium meliloti 1021
13 reactions and 10 genes.

1. Erythrose 4-phosphate dehydrogenase, EC 1.2.1.72
   D-Erythrose 4-phosphate + H2O + NAD+ <=> 4-Phospho-D-erythronate + 2 H+ + NADH  (cytosol)

2. Erythronate 4-phosphate (4per) dehydrogenase, EC 1.1.1.290
   4-Phospho-D-erythronate + NAD+ <=> H+ + NADH + 2-Oxo-3-hydroxy-4-phosphobutanoate  (cytosol)
   Genes: SMa2137

3. O-Phospho-4-hydroxy-L-threonine:2-oxoglutarate aminotransferase, EC 2.6.1.52
   L-Glutamate + 2-Oxo-3-hydroxy-4-phosphobutanoate <=> 2-Oxoglutarate + O-Phospho-4-hydroxy-L-threonine  (cytosol)
   Genes: SMc00640

4. Pyridoxine 5'-phosphate synthase, EC 1.1.1.262
   1-deoxy-D-xylulose 5-phosphate + NAD+ + O-Phospho-4-hydroxy-L-threonine => CO2 + H+ + 2 H2O + NADH + Pyridoxine 5'-phosphate + Phosphate  (cytosol)
   Genes: ((SM_b20146) or (SM_b20772) or (SMc00580)) and (SMc01407)

5. pyridoxine 5'-phosphate oxidase, EC 1.4.3.5
   O2 + Pyridoxine 5'-phosphate <=> Hydrogen peroxide + Pyridoxal 5'-phosphate  (cytosol)
   Genes: SMc00069

6. Pyridoxal 5-phosphate phosphatase, EC 3.1.3.74
   H2O + Pyridoxal 5'-phosphate => Phosphate + Pyridoxal  (cytosol)
   Genes: SMc01617

7. pyridoxal kinase, EC 2.7.1.35
   ATP + Pyridoxal => ADP + H+ + Pyridoxal 5'-phosphate  (cytosol)
   Genes: SMc04084

8. Pyridoxine 5-phosphate phosphatase, EC 3.1.3.74
   H2O + Pyridoxine 5'-phosphate => Phosphate + Pyridoxine  (cytosol)
   Genes: SMc01617

9. pyridoxine kinase, EC 2.7.1.35
   ATP + Pyridoxine => ADP + H+ + Pyridoxine 5'-phosphate  (cytosol)
   Genes: SMc04084

10. 4-Hydroxy-L-threonine synthase, EC 4.2.3.1
   H2O + O-Phospho-4-hydroxy-L-threonine => 4-Hydroxy-L-threonine + Phosphate  (cytosol)
   Genes: SMc00077

11. pyridoxamine kinase, EC 2.7.1.35
   ATP + Pyridoxamine => ADP + H+ + Pyridoxamine 5'-phosphate  (cytosol)
   Genes: SMc04084

12. pyridoxamine 5'-phosphate oxidase, EC 1.4.3.5
   H2O + O2 + Pyridoxamine 5'-phosphate => Hydrogen peroxide + Ammonium + Pyridoxal 5'-phosphate  (cytosol)
   Genes: SMc00069

13. hypothetical enyme, EC 3.1.3.74
   H2O + Pyridoxamine 5'-phosphate => Phosphate + Pyridoxamine  (cytosol)
   Genes: SMc01617